Pathway figure: Model depicting NMJ structural organization mediated by dICA69 through its interaction with the actin regulatory proteins in the Cdc42-Cip4-Wasp pathway
Paper: Regulation of actin-Spectrin cytoskeleton by ICA69 at the Drosophila neuromuscular junction. Bhagaban Mallik, et al. Commun Integr Biol. 2018;11(1):e1381806. PMC5824968, Figure 1
Candidate Drosophila melanogaster genes, from OCR of the figure and alias matching: Lon, ca, Cdc42, WASp, Arp3, Arp2, Cip4, ICA69

Caption: A model depicting NMJ structural organization mediated by dICA69 through its interaction with the actin regulatory proteins in the Cdc42-Cip4-Wasp pathway. Cdc42 activates localization of dCIP4 which in turn control the levels of Wasp at the postsynapse. The Cdc42-Cip4-Wasp pathway negatively regulates Drosophila NMJ development. Hence, ICA69 could be a positive regulator of this pathway at the postsynapse. Wasp machinery interacts with the Arp2/3 complex for the polymerization and organization of the actin-Spectrin cytoskeleton. dICA69 may associate with any of the components of this pathway to regulate the underlying cytoskeleton. Analysis of loss-of function alleles of ICA69 and genetic epistatic interactions with the components of actin-Spectrin cytoskeleton will help test this model.
